Curated chemical-gene interactions, Comparative Toxicogenomics Database
Organism: Homo sapiens

The compound results in increased secretion of protein:
- IL6 (PMID 11518271)

Compound: hydroxyapatite-beta tricalcium phosphate (MeSH C074950)
